Pathway figure: Isomerization and Oxidation of Vitamin A in Cone-Dominant Retinas: A Novel Pathway for Visual-Pigment Regeneration in Daylight
Paper: Isomerization and Oxidation of Vitamin A in Cone-Dominant Retinas: A Novel Pathway for Visual-Pigment Regeneration in Daylight. Nathan L. Mata, et al. Neuron. 2002 Sep 26;36(1):69-80. PMC2851622, F7

Caption: Absorption of a photon (hv) induces 11-cis to all-trans isomerization of the retinaldehyde chromophore, resulting in activated opsin (MII) inside a cone outer segment. Decay of MII releases all-trans-retinaldehyde (atRAL), which is reduced to all-trans-retinol (atROL) by NADPH-dependent all-trans-retinol dehydrogenase (atRDH). all-trans-retinol released into the extracellular space by rods and cones is taken up by Müller cells, which contain the novel all-trans-retinol isomerase activity. This enzyme catalyzes passive isomerization between all-trans-retinol and 11-cis-retinol. Müller cells also contain CRALBP, which binds 11-cis-retinol but not all-trans-retinol (). Isomerization of all-trans-retinol to 11-cis-retinol (11cROL) is driven by mass-action through the activity of a novel 11-cis-retinyl ester (11cRE) synthase, which catalyzes esterification of 11-cis-retinol using palm-CoA (or other fatty-acyl-CoA's) as an acyl-donor. Retinyl ester hydrolase (REH) is activated by apo-CRALBP to yield 11-cis-retinol, which is released by the Müller cell and taken up by cones. The all-trans-retinol and 11-cis-retinol within the extracellular space in transit between cones and Müller cells are bound to IRBP. Within the cone outer segment is a new NADP+-dependent 11-cis-retinol dehydrogenase (11cRDH), which oxidizes 11-cis-retinol to 11-cis-retinaldehyde. 11-cis-retinaldehyde combines with apo-opsin to regenerate cone opsin pigment. The novel enzymatic activities presented in this paper are displayed in blue.
